PLA2G12A: pathway-derived functional interactions
Reactome functional interaction network. Organism: Homo sapiens.

PLA2G12A is inhibited by (-) [inhibition] PLA2R1.